Proposed assembly line pathway for biosynthesis of alpiniamide A
Nonlinear Biosynthetic Assembly of Alpiniamide by a Hybrid cis/trans-AT PKS-NRPS. Renata Sigrist, et al. ACS Chem Biol. ;15(4):1067-1077. PMC7286424, F4

Proposed assembly line pathway for biosynthesis of alpiniamide A. Domains highlighted in blue correspond to pre-NRPS triketide unit assembly from cis-AT PKS AlpA1. The single extension module of AlpA1 is used iteratively to generate the AlpA1-linked triketide intermediate. Domains highlighted in red are involved in the post-NRPS ketide assembly, first by trans-AT PKS AlpA3 and then release of the aminoketide by AlpA2. Domains in green belong to the NRPS module. C-methyltransferases catalyzing methyl incorporation into acetate units are highlighted in orange. Alpiniamide A (1) then arises from the condensation of the two chains catalyzed either by the C domain at the N-terminus of AlpA3 or possibly by AlpE. Domains: decarboxylase KS-Ser (KSs); ketosynthase (KS); acyltransferase (AT); acyl carrier protein (ACP); dehydratase (DH); ketoreductase (KR); C-methyltransferase (MT); trans-AT docking domain (ATd); condensation (C); adenylation (A); peptidyl carrier protein (PCP); thioesterase (TE). DH* denotes an inactive domain.
